# MCEE
Organism: Homo sapiens

Complexes listed under this subunit:
- MCEE x4 [PDB; PDB:3rmu, PDB:6qh4]